Candidate Homo sapiens genes, from OCR of the figure and alias matching: CD3E, SIT1, SLC6A20, SH2D2A, CD3G, TARP, CD96, STAT4, PYGL, CRTAM, IRF9, RTP4, ITK, CD28, LCK, MYL11, OASL, CD226, CD247, CD3D, TPM1, ACTN3, CD2, CTLA4, ACTN2, TNNT3, NEB, TTN, TTR, TCAP, TPM2, CYBA, CD44, HRC, IRF5, CD84, CXCL16, P2RY1, P2RY2, P2RY4, P2RY6, P2RY8, P2RY10, P2RY11, P2RY12, P2RY13, P2RY14, LPAR4, LPAR6, CXCL10, CXCL11, CXCL12, CXCL13, CXCL14, CXCL9, PF4, CXCL1, CXCL2, CXCL3, CXCL5, CXCL6, CXCL8, PPBP, B3GNT2, IFNK, IFNW1, IFNA1, IFNA2, IFNA4, IFNA5, IFNA6, IFNA7, IFNA8, IFNA10, IFNA13, IFNA14, IFNA16, IFNA17, IFNA21, IFNB1, FZD4, NMUR1, LPAR3, LGR6, MRGPRX3, MRGPRX4, GPR151, OXER1, GPRC6A, MRGPRX1, VN1R17P, GPR166P, GRM1, GRM2, GRM3, GRM4, GRM5, GRM6, GRM7, GRM8, CASR, GABBR1, GABBR2, GPR156, GPR158, GPR179, GPRC5A, GPRC5B, GPRC5C, GPRC5D

Caption: Adiposity-specific gene-regulatory networks of top KDs in meta-analysis of CRP and IL6. (CRP, C-reactive protein; eQTL, expression quantitative trait loci; IL6, interleukin-6; KD, key drivers. The bigger nodes with red outlines are the top KDs in the enriched pathway obtained from weighted KD analysis. The subnetworks of the KDs are indicated by different colors according to differences in their canonical functions.).
Paper: Molecular Biology Networks and Key Gene Regulators for Inflammatory Biomarkers Shared by Breast Cancer Development: Multi-Omics Systems Analysis. Su Yon Jung, et al. Biomolecules. 2021 Sep;11(9):1379. PMC8469138, F3a
Pathway figure: Molecular Biology Networks and Key Gene Regulators for Inflammatory Biomarkers Shared by Breast Cancer Development: Multi-Omics Systems Analysis
